decabromobiphenyl ether
Diplodus sargus, Comparative Toxicogenomics Database, MeSH C010902

Effects on cell and tissue processes:
- decabromobiphenyl ether affects energy homeostasis, in Body Regions (PMID 29501006)
